One subsystem of iECO111_1330, a genome-scale metabolic model of Escherichia coli O111:H- str. 11128: 7 reactions.

Boundary reactions, cytosol, leaves the system: P-Cresol; 5'-deoxyribose; Aminoacetaldehyde; S-Adenosyl-4-methylthio-2-oxobutanoate; (2R,4S)-2-methyl-2,3,3,4-tetrahydroxytetrahydrofuran; Oxamate.

Boundary reactions, periplasm, leaves the system: 2 3 2'3' Tetrakis beta hydroxymyristoyl D glucosaminyl 1 6 beta D glucosamine 1 4' bisphosphate.

Subsystem: Intracellular demand